Category: Sacral Agenesis Syndrome
Organism: Homo sapiens
Source: DisGeNet, disease

Members (3):
- FUZ, MNX1, VANGL1